MNXR200037: reaction in the MetaNetX namespace

Reaction: (5Z,8Z,11Z,14Z)-eicosatetraenoate (MNXM1107770) + a reduced flavin (MNXM728238) + O2 (MNXM735438) = 9-HETE (MNXM727192) + an oxidized flavin (MNXM729100) + H2O (WATER)
Not balanced or not checked.
Compounds:
- (5Z,8Z,11Z,14Z)-eicosatetraenoate (MNXM1107770; chebi:32395), C20H31O2, charge -1, SMILES CCCCC/C=C\C/C=C\C/C=C\C/C=C\CCCC(=O)[O-]
- a reduced flavin (MNXM728238; chebi:62787), C12H11N4O2*, charge 0, SMILES [*]N1C2=CC(C)=C(C)C=C2NC2=C1NC(=O)NC2=O
- O2 (MNXM735438; chebi:15379), O2, charge 0, SMILES O=O
- 9-HETE (MNXM727192; chebi:72786), C20H32O3, charge 0, SMILES CCCCC/C=C\C/C=C\CC(O)/C=C/C=C\CCCC(=O)O
- an oxidized flavin (MNXM729100; chebi:60531), C12H8N4O2*, charge -1, SMILES [*]N1C2=CC(C)=C(C)C=C2N=C2C(=O)[N-]C(=O)N=C21
- H2O (WATER; mnx:WATER), H2O, charge 0, SMILES [H]O[H]
EC numbers: 1.14.14

The same reaction in each source database:
- MetaCyc RXN-23420: arachidonate + a reduced [NADPH-hemoprotein reductase] + dioxygen => 9-HETE + an oxidized [NADPH-hemoprotein reductase] + H2O
